A lipid-related gene of Arabidopsis thaliana (LIPID MAPS Proteome Database).

EC Number: 1.6.2.2

Together, these records describe CBR, NADH--cytochrome B5 reductase 1 (Arabidopsis thaliana).